Curated chemical-gene interactions, Comparative Toxicogenomics Database
Organism: Phalangeridae

The compound results in decreased expression of mRNA:
- SLC34A1 (PMID 17003823)

Interactions in context:
- the compound inhibits the reaction [SLC34A1 protein results in increased transport of Phosphates] (PMID 17003823)
- the compound results in decreased expression of and results in decreased activity of SLC34A1 protein (PMID 17003823)
- Mesna inhibits the reaction [the compound results in decreased activity of SLC34A1 protein] (PMID 17003823)

Compound: chloroacetaldehyde (MeSH C004656)
